Type: protein
Organism: Homo sapiens

Curated causal relations that act on it:
NEURL1 (E3 ubiquitin-protein ligase NEURL1) up-regulates the activity of [this protein] by ubiquitination.
  Evidence (PMID 22153079; Homo sapiens): If Neurl1 interacts and modulates the activity of [this protein] and increases the translation of GluA1 and GluA2 mRNAs, this effect would be blocked if we abolished the interaction between [this protein] and Neurl1. Neurl1 Interacts with and Ubiquitinates a Translational Regulator of GluA1 and GluA2 : the Cytoplasmic Polyadenylation Element Binding Protein 3.

Regulated entity: CPEB3
Identifier: Q8NE35
Protein name: Cytoplasmic polyadenylation element-binding protein 3